# clpX-lon

Organism: Escherichia coli K-12 MG1655
Source: RegulonDB 14.5
Location: 456677-461242, forward strand
Promoter sequences: the transcription start is the capital letter

Genes in order:
1. clpP (b0437): ATP-dependent Clp protease proteolytic subunit
2. clpX (b0438): ATP-dependent Clp protease ATP-binding subunit ClpX
3. lon (b0439): Lon protease

Transcription units:
- clpX, lon, from promoter clpXp (sigma24), start -224 from clpX, sequence attctgaaagttaaagggcgcatgaatgaacttatggcgcttcatacgggtcaatcattaGaacagattgaacgtgatacc. Weak evidence, PMID 16336047.
- clpP, clpX, from promoter clpPp3 (sigma32), start -72 from clpP, sequence gcgtaacaacaaaagattgttatgcttgaaatatggtgatgccgtacccataacacagggActagctgataatccgtccat; ends at a mapped terminator. Strong evidence, PMID 11073905, 8226770, 17426813.
- lon, from promoter lonp2 (sigma32), start -73 from lon, sequence taatttttcctctattctcggcgttgaatgtgggggaaacatccccatatactgacgtacAtgttaatagatggcgtgaag; activated by GadX. Weak evidence, PMID 16818608, 35456749.
- lon, from promoter lonp (sigma70), start -73 from lon, sequence taatttttcctctattctcggcgttgaatgtgggggaaacatccccatatactgacgtacAtgttaatagatggcgtgaag; activated by GadX. Weak evidence, PMID 16818608, 35456749.
- clpP, clpX, from promoter clpPp1 (sigma70), start -100 from clpP, sequence accgtgcgaaaagcctctttcggtgttagcgtaacaacaaaagattgttatgcttgaaatAtggtgatgccgtacccataa; ends at a mapped terminator. Strong evidence, PMID 11073905, 8226770, 17426813.
- clpP, clpX, from promoter clpPp2, start -31 from clpP, sequence ccgtacccataacacagggactagctgataatccgtccataaggttacaatcggtacagcAggttttttcaattttatcca; ends at a mapped terminator. Strong evidence, PMID 11073905, 8226770, 17426813.
